GDP-alpha-D-mannose biosynthesis in Leishmania mexicana

Class: Nucleotide-sugar biosynthesis

Sub-pathway: alpha-D-mannose 1-phosphate from D-fructose 6-phosphate
Step 2 of 2: Phosphomannomutase, gene pmm, UniProt Q95ZD7, EC 5.4.2.8
  D-mannose 6-phosphate => alpha-D-mannose 1-phosphate [RHEA:11140] PMID:11689705, PMID:16963079
  Cofactors: Mg(2+)
  Location: Cytoplasm
  Function: Catalyzes the conversion of mannose-6-phosphate (M6P) to mannose-1-phosphate (M1P), the precursor for the synthesis of GDP-mannose (PubMed:11689705, PubMed:16963079). Glucose-1,6-bisphosphate (G1,6P) is essential for the activity (PubMed:16963079). Required for virulence (PubMed:11689705). Involved in the biosynthesis of mannose-containing glycoconjugates including lipophosphoglycans (LPGs), proteophosphoglycans (PPGs), glycosylphosphatidylinositol (GPI)-anchored proteins, glycoinositolphospholipids (GIPLs) and N-glycans (PubMed:11689705). Involved in the synthesis of the GDP-mannose and dolichol-phosphate-mannose required for a number of critical mannosyl transfer reactions (By similarity).
  Evidence for the pathway: curator inference (PMID:11689705, PMID:16963079)
